Category: S1: Chymotrypsin
Organism: Homo sapiens
Source: scConnect, family

Members (44):
1. ACR, C1R, C1S, CELA1, CFB, CMA1, CTRC, CTRL, CTSG, ELANE, F10, F11, F12, F2, F7, F9, GZMA, GZMB, GZMK, KLK1, KLK14, KLK2, KLK3, KLK4, KLK5, KLK6, KLK7, KLK8, KLKB1, PLAT, PLAU, PLG, PROC, PRSS1, PRSS2, PRSS3, PRSS8, PRTN3, ST14, TMPRSS11D, TMPRSS2, TMPRSS6, TPSAB1, TPSG1